Quinolinate biosynthesis in Mycobacterium tuberculosis
Subsystem of Rienksma2014 - Genome-scale constraint-based metabolic model of M.tuberculosis (BioModels MODEL1411110000), a genome-scale metabolic model of Mycobacterium tuberculosis. It holds 3 reactions and 2 genes.

reaction | equation | compartment | EC | gene rule | PMID
NADB2: R00481 | Oxygen + L-Aspartate → Iminoaspartate + Hydrogen peroxide | cytoplasm | 1.4.3.16 | Rv1595 | -
ISUCC | H2O + Iminoaspartate → NH3 + Oxaloacetate | cytoplasm | - | - | -
NADA: R04292 | Iminoaspartate + Glycerone phosphate → Orthophosphate + 2 H2O + Quinolinate | cytoplasm | 2.5.1.72 | Rv1594 | -

Genes: Rv1594, Rv1595